Curated lipid reactions of one Mus musculus enzyme (SwissLipids):

1. 1,2-diacyl-sn-glycero-3-phospho-1D-myo-inositol-3,4-bisphosphate + H2O => phosphate + 1,2-diacyl-sn-glycero-3-phospho-1D-myo-inositol-3-phosphate (RHEA:17194)

The entry described above is Inpp4a (Inositol polyphosphate-4-phosphatase type I A, Q9EPW0), Mus musculus.